Organism: Homo sapiens
Source: miRTarBase
Content: experimentally tested microRNA to target interactions; genes are those of the organism named

Weak evidence from HITS-CLIP, PMID 19536157 (42):
- ATP1A1 (ATPase Na+/K+ transporting subunit alpha 1)
- ENPP5 (ectonucleotide pyrophosphatase/phosphodiesterase family member 5)
- GRK1 (G protein-coupled receptor kinase 1)
- LCOR (ligand dependent nuclear receptor corepressor)
- RANGAP1 (Ran GTPase activating protein 1)
- FMNL2 (formin like 2)
- PDS5A (PDS5 cohesin associated factor A)
- SUSD1 (sushi domain containing 1)
- EMCN (endomucin)
- ZNF470 (zinc finger protein 470)
- CD109 (CD109 molecule)
- RBM41 (RNA binding motif protein 41)
- C8A (complement C8 alpha chain)
- TMSB4X (thymosin beta 4 X-linked)
- KRTAP4-9 (keratin associated protein 4-9)
- ZBTB8B (zinc finger and BTB domain containing 8B)
- TAL2 (TAL bHLH transcription factor 2)
- TAS2R4 (taste 2 receptor member 4)
- PLEKHM2 (pleckstrin homology and RUN domain containing M2)
- BTLA (B and T lymphocyte associated)
- FLYWCH2 (FLYWCH family member 2)
- IGFBP5 (insulin like growth factor binding protein 5)
- TRABD2A (TraB domain containing 2A)
- ZNF385D (zinc finger protein 385D)
- AHCYL2 (adenosylhomocysteinase like 2)
- MRE11 (MRE11 double strand break repair nuclease)
- ADRB1 (adrenoceptor beta 1)
- ZWILCH (zwilch kinetochore protein)
- PIGG (phosphatidylinositol glycan anchor biosynthesis class G (EMM blood group))
- C1orf210 (chromosome 1 open reading frame 210)
- KCTD16 (potassium channel tetramerization domain containing 16)
- HMGCR (3-hydroxy-3-methylglutaryl-CoA reductase)
- WNT4 (Wnt family member 4)
- CDC42BPA (CDC42 binding protein kinase alpha)
- UCHL3 (ubiquitin C-terminal hydrolase L3)
- CLPB (ClpB family mitochondrial disaggregase)
- B3GALNT1 (beta-1,3-N-acetylgalactosaminyltransferase 1 (Globoside blood group))
- DHODH (dihydroorotate dehydrogenase (quinone))
- HMBOX1 (homeobox containing 1)
- SLC5A12 (solute carrier family 5 member 12)
- DCAF17 (DDB1 and CUL4 associated factor 17)
- NOTCH2 (notch receptor 2)

Weak evidence from HITS-CLIP, PMID 23313552 (1):
- MBNL1 (muscleblind like splicing regulator 1)

Weak evidence from HITS-CLIP, PMID 23824327 (122):
- AHCY (adenosylhomocysteinase)
- ALDH18A1 (aldehyde dehydrogenase 18 family member A1)
- ANKRD9 (ankyrin repeat domain 9)
- ATP6AP1L (ATPase H+ transporting accessory protein 1 like (pseudogene))
- ATXN7 (ataxin 7)
- BAMBI (BMP and activin membrane bound inhibitor)
- BBS9 (Bardet-Biedl syndrome 9)
- BCL2L2-PABPN1 (BCL2L2-PABPN1 readthrough)
- BCL9L (BCL9 like)
- CACNG8 (calcium voltage-gated channel auxiliary subunit gamma 8)
- CCDC174 (coiled-coil domain containing 174)
- CCR6 (C-C motif chemokine receptor 6)
- CEP78 (centrosomal protein 78)
- CEP85L (centrosomal protein 85L)
- CRIM1 (cysteine rich transmembrane BMP regulator 1)
- CSNK2A1 (casein kinase 2 alpha 1)
- CXCL5 (C-X-C motif chemokine ligand 5)
- CXCR5 (C-X-C motif chemokine receptor 5)
- CYP2U1 (cytochrome P450 family 2 subfamily U member 1)
- DIO2 (iodothyronine deiodinase 2)
- DNAJC16 (DnaJ heat shock protein family (Hsp40) member C16)
- DUSP10 (dual specificity phosphatase 10)
- DZIP1L (DAZ interacting zinc finger protein 1 like)
- EPHA4 (EPH receptor A4)
- EPHB1 (EPH receptor B1)
- FAM167B (family with sequence similarity 167 member B)
- FBXO31 (F-box protein 31)
- FRMD6 (FERM domain containing 6)
- FSIP2 (fibrous sheath interacting protein 2)
- GLIPR1L2 (GLIPR1 like 2)
- GPC5 (glypican 5)
- GRID1 (glutamate ionotropic receptor delta type subunit 1)
- HBEGF (heparin binding EGF like growth factor)
- HCFC2 (host cell factor C2)
- HIBADH (3-hydroxyisobutyrate dehydrogenase)
- HYPK (huntingtin interacting protein K)
- ID4 (inhibitor of DNA binding 4)
- IGF1R (insulin like growth factor 1 receptor)
- IL2RA (interleukin 2 receptor subunit alpha)
- IRAG1 (inositol 1,4,5-triphosphate receptor associated 1)
- ITPRIPL1 (ITPRIP like 1)
- KDM7A (lysine demethylase 7A)
- KLHL40 (kelch like family member 40)
- KPNA6 (karyopherin subunit alpha 6)
- LINC03122 (long independently transcribed non-coding RNA 3122)
- LNPEP (leucyl and cystinyl aminopeptidase)
- LRRFIP1 (LRR binding FLII interacting protein 1)
- LSAMP (limbic system associated membrane protein)
- MAK16 (MAK16 homolog)
- MAP3K9 (mitogen-activated protein kinase kinase kinase 9)
- MEIOC (meiosis specific with coiled-coil domain)
- MKKS (MKKS centrosomal shuttling protein)
- MLXIPL (MLX interacting protein like)
- MTFR1L (mitochondrial fission regulator 1 like)
- MYO5A (myosin VA)
- MYOCD (myocardin)
- NDUFAF6 (NADH:ubiquinone oxidoreductase complex assembly factor 6)
- NFATC1 (nuclear factor of activated T cells 1)
- ONECUT3 (one cut homeobox 3)
- OPRM1 (opioid receptor mu 1)
- OTOG (otogelin)
- OXSR1 (oxidative stress responsive kinase 1)
- PABPN1 (poly(A) binding protein nuclear 1)
- PAG1 (phosphoprotein membrane anchor with glycosphingolipid microdomains 1)
- PAGR1 (PAXIP1 associated glutamate rich protein 1)
- PAX1 (paired box 1)
- PI4K2A (phosphatidylinositol 4-kinase type 2 alpha)
- PLXNA3 (plexin A3)
- POFUT4 (protein O-fucosyltransferase 4)
- POLR3K (RNA polymerase III subunit K)
- PPP4R2 (protein phosphatase 4 regulatory subunit 2)
- PRRG3 (proline rich and Gla domain 3)
- PTGDR2 (prostaglandin D2 receptor 2)
- RAB13 (RAB13, member RAS oncogene family)
- RAB1A (RAB1A, member RAS oncogene family)
- RANBP2 (RAN binding protein 2)
- RICTOR (RPTOR independent companion of MTOR complex 2)
- RNF122 (ring finger protein 122)
- RUNX1T1 (RUNX1 partner transcriptional co-repressor 1)
- SAMHD1 (SAM and HD domain containing deoxynucleoside triphosphate triphosphohydrolase 1)
- SCN2B (sodium voltage-gated channel beta subunit 2)
- SEMA3E (semaphorin 3E)
- SENP1 (SUMO specific peptidase 1)
- SERPINC1 (serpin family C member 1)
- SFT2D2 (SFT2 domain containing 2)
- SIK2 (salt inducible kinase 2)
- SLC16A5 (solute carrier family 16 member 5)
- SLC19A3 (solute carrier family 19 member 3)
- SLC25A25 (solute carrier family 25 member 25)
- SLC41A1 (solute carrier family 41 member 1)
- SLC43A2 (solute carrier family 43 member 2)
- SLC7A2 (solute carrier family 7 member 2)
- SLFN12 (schlafen family member 12)
- SMAD6 (SMAD family member 6)
- SMOC1 (SPARC related modular calcium binding 1)
- SP4 (Sp4 transcription factor)
- SPIN3 (spindlin family member 3)
- SPOP (speckle type BTB/POZ protein)
- SREK1 (splicing regulatory glutamic acid and lysine rich protein 1)
- STARD5 (StAR related lipid transfer domain containing 5)
- STC2 (stanniocalcin 2)
- SYNGR1 (synaptogyrin 1)
- SYVN1 (synoviolin 1)
- TCEANC2 (transcription elongation factor A N-terminal and central domain containing 2)
- TCP11L1 (t-complex 11 like 1)
- TENM3 (teneurin transmembrane protein 3)
- TMEM236 (transmembrane protein 236)
- TMEM248 (transmembrane protein 248)
- TOMM20 (translocase of outer mitochondrial membrane 20)
- TSKU (tsukushi, small leucine rich proteoglycan)
- TXLNB (taxilin beta)
- UFM1 (ubiquitin fold modifier 1)
- UQCRB (ubiquinol-cytochrome c reductase binding protein)
- VMA22 (vacuolar ATPase assembly factor VMA22)
- VN1R1 (vomeronasal 1 receptor 1)
- WHAMM (WASP homolog associated with actin, golgi membranes and microtubules)
- XIAP (X-linked inhibitor of apoptosis)
- ZBED1 (zinc finger BED-type containing 1)
- ZFP91 (ZFP91 zinc finger protein, atypical E3 ubiquitin ligase)
- ZNF426 (zinc finger protein 426)
- ZNF616 (zinc finger protein 616)
- ZNF85 (zinc finger protein 85)

Weak evidence from HITS-CLIP, PMID 27418678 (2):
- PIK3CB (phosphatidylinositol-4,5-bisphosphate 3-kinase catalytic subunit beta)
- POU2F2 (POU class 2 homeobox 2)

Weak evidence from HITS-CLIP, PMID 28735896 (1):
SLX4

Weak evidence from PAR-CLIP, PMID 20371350 (6):
- LARP1 (La ribonucleoprotein 1, translational regulator)
- RUNDC3B (RUN domain containing 3B)
- JAML (junction adhesion molecule like)
- GDNF (glial cell derived neurotrophic factor)
- BPNT2 (3'(2'), 5'-bisphosphate nucleotidase 2)
- RPL36A-HNRNPH2 (RPL36A-HNRNPH2 readthrough)

Weak evidence from PAR-CLIP, PMID 21572407 (6):
- PABPC1 (poly(A) binding protein cytoplasmic 1)
- ZNF138 (zinc finger protein 138)
- HOXA9 (homeobox A9)
- RHOC (ras homolog family member C)
- ENPP4 (ectonucleotide pyrophosphatase/phosphodiesterase 4)
- SLBP (stem-loop histone mRNA binding protein)

Weak evidence from PAR-CLIP, PMID 22012620 (7):
- DDX6 (DEAD-box helicase 6)
- ZNF253 (zinc finger protein 253)
- MIA3 (MIA SH3 domain ER export factor 3)
- GAS7 (growth arrest specific 7)
- RAVER2 (ribonucleoprotein, PTB binding 2)
- LRP6 (LDL receptor related protein 6)
- BRIX1 (biogenesis of ribosomes BRX1)

Weak evidence from PAR-CLIP, PMID 22100165 (1):
- TLCD5 (TLC domain containing 5)

Weak evidence from PAR-CLIP, PMID 23446348 (2):
- DAZAP2 (DAZ associated protein 2)
- PPARGC1A (PPARG coactivator 1 alpha)

Weak evidence from PAR-CLIP, PMID 23592263 (8):
ZBTB34, BBC3, RDH10, ARPP19, SPTY2D1, STX6, TNFAIP1, PTGES2

Weak evidence from PAR-CLIP, PMID 24398324 (2):
- NPHP3 (nephrocystin 3)
- PRX (periaxin)

Weak evidence from PAR-CLIP, PMID 26701625 (2):
- CREBRF (CREB3 regulatory factor)
- TRIM24 (tripartite motif containing 24)

Weak evidence from PAR-CLIP, PMID 27292025 (3):
RNF126, CDHR1, ZNF217

microRNA: hsa-miR-3124-3p
